An enzyme

Name of this enzyme: Deleted entry
EC 3.4.99.14
Class: Hydrolases > Acting on peptide bonds (peptidases) > Endopeptidases of unknown catalytic mechanism (sub-subclass is currently empty)

## Comment
Deleted entry: mexicanain

## History
EC 3.4.99.14 created 1972, deleted 1992
